L-tryptophan biosynthesis in Dinoroseobacter shibae (strain DSM 16493 / NCIMB 14021 / DFL 12)

Class: Amino-acid biosynthesis

Sub-pathway: L-tryptophan from chorismate
Step 2 of 5: Anthranilate phosphoribosyltransferase, gene trpD (Dshi_1799), UniProt A8LMJ6, EC 2.4.2.18
  N-(5-phospho-beta-D-ribosyl)anthranilate + diphosphate = 5-phospho-alpha-D-ribose 1-diphosphate + anthranilate [RHEA:11768]
  Cofactors: Mg(2+)
  Function: Catalyzes the transfer of the phosphoribosyl group of 5-phosphorylribose-1-pyrophosphate (PRPP) to anthranilate to yield N-(5'-phosphoribosyl)-anthranilate (PRA).
  Evidence for the pathway: by sequence model
Step 5 of 5: Tryptophan synthase beta chain, gene trpB (Dshi_1031), UniProt A8LSF9, EC 4.2.1.20
  (1S,2R)-1-C-(indol-3-yl)glycerol 3-phosphate + L-serine = D-glyceraldehyde 3-phosphate + L-tryptophan + H2O [RHEA:10532]
  Cofactors: pyridoxal 5'-phosphate
  Function: The beta subunit is responsible for the synthesis of L-tryptophan from indole and L-serine.
  Evidence for the pathway: by sequence model
